Glucose-6-phosphate isomerase (pgi, PA4732); also called GPI, Phosphoglucose isomerase, PGI, Phosphohexose isomerase, PHI

Organism: Pseudomonas aeruginosa PAO1
Location: Cytoplasm
General function: Involved in glucose-6-phosphate isomerase activity
Specific function: D-glucose 6-phosphate = D-fructose 6- phosphate

Pathways
Amino sugar and nucleotide sugar metabolism (pae00520); Glycolysis / Gluconeogenesis (pae00010); Metabolic pathways (pae01100); Microbial metabolism in diverse environments (pae01120); Pentose phosphate pathway (pae00030); Starch and sucrose metabolism (pae00500)

Reactions
D-tagatofuranose 6-phosphate => β-D-glucose 6-phosphate
β-D-glucose 6-phosphate <=> D-tagatofuranose 6-phosphate

Metabolites
β-D-glucose 6-phosphate; Alpha-D-glucose 6-phosphate; beta-D-Fructose 6-phosphate; beta-D-Glucose 6-phosphate; D-tagatofuranose 6-phosphate; Fructose 6-phosphate; Glucose 6-phosphate

Gene Ontology
Function: catalytic activity; glucose-6-phosphate isomerase activity; intramolecular oxidoreductase activity; intramolecular oxidoreductase activity, interconverting aldoses and ketoses; isomerase activity
Process: alcohol metabolic process; gluconeogenesis; glucose catabolic process; glucose metabolic process; glycolysis; hexose metabolic process; metabolic process; monosaccharide metabolic process; small molecule metabolic process